Organism: Homo sapiens

Steps:

1. CTNS cotransports CySS-, H+ from lysosomal lumen to cytosol
Cystinosin (CTNS) is an integral lysosomal membrane protein which can transport L-cystine (CySS-, the oxidative product of two cysteine molecules linked via a disulfide bond) together with H+ out of lysosomes. CySS- is a component of hair, skin and nails. Defects in CTNS cause cystinosis, lysosomal storage-type diseases due to defective transport of CySS- across the lysosomal membrane (Town et al. 1998, Anikster et al. 1999; review Elmonem et al. 2016). Patients with cystinosis frequently exhibit blond hair and a fair complexion, suggesting an involvement in melanogenesis. Chiaverini et al. show CTNS is also localised to melanosomes. CTNS silencing led to a 75% reduction of melanin synthesis, caused by a degradation of tyrosinase (the enzyme responsible for melanin biosynthesis), thereby identifying a role for CTNS in melanogenesis (Chiaverini et al. 2012).
Equation: CySS- [lysosomal lumen] + H+ [lysosomal lumen] → CySS- [cytosol] + H+ [cytosol]
Catalyst: CTNS [lysosomal membrane], L-cystine transmembrane transporter activity
Where:
  CySS- = L-cystine zwitterion
References, PMID: 27102039, 22649030, 10571941, 9537412

Genes (sub-pathways included) (4): CTNS, SLC15A1, SLC15A3, SLC15A4

Name of the pathway: SLC-mediated transport of oligopeptides
Reactome R-HSA-9959399; GO: oligopeptide transmembrane transport (GO:0035672)

Part of: SLC-mediated transmembrane transport
Sub-pathways:
- Proton/oligopeptide cotransporters

This pathway serves as collection of reactions categorized as SLC-mediated transport of oligopeptides